Reaction: H2O + 1-Guanidino-1-deoxy-scyllo-inositol 4-phosphate <-> Phosphate + 1-Guanidino-1-deoxy-scyllo-inositol (SABIO-RK)